Cytochrome c assembly in Bacillus thuringiensis (strain Al Hakam)

Class: Protein modification

Member: Thiol-disulfide oxidoreductase ResA, gene resA (BALH_1330), UniProt A0RBT0
  Location: Cell membrane; Single-pass type II membrane protein
  Function: Thiol-disulfide oxidoreductase which is required in disulfide reduction during c-type cytochrome synthesis. May accept reducing equivalents from CcdA, leading to breakage of disulfide bonds in apocytochrome c; following this reduction heme can be covalently attached.
  Evidence for the pathway: by sequence model
